N-Acetyl-alpha-D-galactosaminyl-diphospho-ditrans,octacis-undecaprenol (cpd31232) in ModelSEED biochemistry

formula C63H103NO12P2, charge -2, mass 1129.7112; SMILES CC(=O)N[C@H]1[C@@H](OP(=O)([O-])OP(=O)([O-])OC/C=C(/C)CC/C=C(/C)CC/C=C(/C)CC/C=C(/C)CC/C=C(/C)CC/C=C(/C)CC/C=C(/C)CC/C=C(/C)CC/C=C(\C)CC/C=C(\C)CCC=C(C)C)O[C@H](CO)[C@H](O)[C@@H]1O; InChIKey NEVJGTXBHJNFAZ-YFANDDCFSA-L

Synonyms: 2-acetamido-2-deoxy-1-O-{[({[(2Z,6Z,10Z,14Z,18Z,22Z,26Z,30Z,34E,38E)-3,7,11,15,19,23,27,31,35,39,43-undecamethyltetratetraconta-2,6,10,14,18,22,26,30,34,38,42-undecaen-1-yl]oxy}phosphinato)oxy]phosphinato}-alpha-D-galactopyranose; N-acetyl-D-galactosaminyldiphospho-undecaprenol; N-acetyl-D-galactosaminyldiphosphoundecaprenol; N-acetyl-galactosaminyl-pyrophosphorylundecaprenol; GalNAc-PP-lipid; GalNAc-pyrophosphorylundecaprenol; N-Acetyl-alpha-D-galactosaminyl-1-diphospho-ditrans,octacis-undecaprenol; N-acetyl-alpha-D-galactosaminyl-1-diphospho-ditrans,octacis-undecaprenol(2-)

KEGG C20620; MetaCyc CPD-15430; ChEBI 74214

Formed in:
- UDP-N-acetyl-D-galactosamine + di-trans,poly-cis-Undecaprenyl phosphate <=> UMP + N-Acetyl-alpha-D-galactosaminyl-diphospho-ditrans,octacis-undecaprenol (rxn40259, EC 2.7.8.40)
- Undecaprenyl diphospho N-acetyl-glucosamine <=> N-Acetyl-alpha-D-galactosaminyl-diphospho-ditrans,octacis-undecaprenol (rxn40323, EC 5.1.3.26)
- di-trans,poly-cis-Undecaprenyl phosphate + UDP-GalNAc <=> UMP + N-Acetyl-alpha-D-galactosaminyl-diphospho-ditrans,octacis-undecaprenol (rxn44193, EC 2.7.8.40)
Consumed in:
- UDP-N-acetyl-D-galactosamine + N-Acetyl-alpha-D-galactosaminyl-diphospho-ditrans,octacis-undecaprenol <=> UDP + H+ + alpha-D-GalNAc-(1->3)-alpha-D-GalNAc-diphospho-ditrans,octacis-undecaprenol (rxn40233, EC 2.4.1.306)
- UDP-D-galactopyranose + N-Acetyl-alpha-D-galactosaminyl-diphospho-ditrans,octacis-undecaprenol <=> UDP + H+ + beta-D-Gal-(1->3)-alpha-D-GalNAc-diphospho-ditrans,octacis-undecaprenol (rxn41504, EC 2.4.1.M15)
- N-Acetyl-alpha-D-galactosaminyl-diphospho-ditrans,octacis-undecaprenol + UDP-GalNAc <=> UDP + H+ + alpha-D-GalNAc-(1->3)-alpha-D-GalNAc-diphospho-ditrans,octacis-undecaprenol (rxn42570, EC 2.4.1.306)
- N-Acetyl-alpha-D-galactosaminyl-diphospho-ditrans,octacis-undecaprenol + UDP-GalNAc <=> UDP + H+ + N-acetyl-alpha-D-galactosaminyl-(1->6)-N-acetyl-alpha-D-galactosaminyl-diphospho-ditrans,octacis-undecaprenol (rxn45100)
- GDP-mannose + N-Acetyl-alpha-D-galactosaminyl-diphospho-ditrans,octacis-undecaprenol <=> GDP + H+ + alpha-D-mannosyl-(1->3)-N-acetyl-alpha-D-galctosaminyl-1-diphospho-di-trans,octa-cis-undecaprenol (rxn56096)
- GDP-D-rhamnose + N-Acetyl-alpha-D-galactosaminyl-diphospho-ditrans,octacis-undecaprenol <=> GDP + H+ + alpha-D-rhamnosyl-(1->3)-N-acetyl-alpha-D-galactosaminyl-1-diphospho-di-trans,octa-cis-undecaprenol (rxn56097)
- UDP-glucose + N-Acetyl-alpha-D-galactosaminyl-diphospho-ditrans,octacis-undecaprenol <=> UDP + H+ + beta-D-Glc-(1->3)-alpha-D-GalNAc-PP-Und (rxn57280)
- GDP-beta-L-fucose + N-Acetyl-alpha-D-galactosaminyl-diphospho-ditrans,octacis-undecaprenol <=> GDP + H+ + alpha-L-Fuc-(1->3)-alpha-D-GalNAc-PP-Und (rxn57289)
- GDP-mannose + N-Acetyl-alpha-D-galactosaminyl-diphospho-ditrans,octacis-undecaprenol <=> GDP + H+ + beta-D-Man-(1->3)-alpha-D-GalNAc-diphospho-ditrans,octacis-undecaprenol (rxn58967)
- UDP-D-galactopyranose + N-Acetyl-alpha-D-galactosaminyl-diphospho-ditrans,octacis-undecaprenol <=> UDP + H+ + alpha-D-Gal-(1->3)-alpha-D-GalNAc-PP-Und (rxn59554)
- UDP-glucose + N-Acetyl-alpha-D-galactosaminyl-diphospho-ditrans,octacis-undecaprenol <=> UDP + H+ + alpha-D-Glc-(1->3)-alpha-D-GalNAc-PP-Und (rxn60380)